CTTN (cortactin)
Signalling relations curated in SPIKE. Organism: Homo sapiens.

Upstream: ERK1/2 activates (+) CTTN by phosphorylation [Kelley 2010, PMID 21079800]
Upstream: MET activates (+) CTTN by phosphorylation [Crostella 2001, PMID 11439336]
Upstream: HDAC6 activates (+) CTTN by deacetylation [Zhang 2007, PMID 17643370]
Upstream: ABL2 activates (+) CTTN by phosphorylation. Mice [Colicelli 2010, PMID 20841568] [Boyle 2007, PMID 17306540]
Upstream: ABL1 activates (+) CTTN by phosphorylation. Mice [Boyle 2007, PMID 17306540] [Colicelli 2010, PMID 20841568]
Downstream: CTTN activates (+) WASL by physical interaction [Kelley 2010, PMID 21079800]
Downstream: CTTN activates (+) S1P [Li 2004, PMID 15242766]
Interacts with: ANKZF1 (Y2H) [PMID 16169070, 17145710]; ASAP1 [PMID 17255943]; PAK1 [PMID 18344974]; PAK2 [PMID 18344974]; SDC3 (IP) [PMID 16189514]; SPRR2A [PMID 18155796]; SYK (IP) [PMID 16189514]; WASL [PMID 18344974]; GRB2 (IP) [PMID 11439336, 16189514]; ARP2/3 (IP) [PMID 12176742]; PTPN1 [PMID 18387954]; CHD3 (IP) [PMID 16169070]; WIPF1 (Y2H) [PMID 12620186, 17145710]